Organism: Chlorobium limicola (strain DSM 245 / NBRC 103803 / 6330)

Sub-pathway: dimethylallyl diphosphate from (2E)-4-hydroxy-3-methylbutenyl diphosphate
Step 1 of 1: 4-hydroxy-3-methylbut-2-enyl diphosphate reductase, gene ispH (Clim_0345), UniProt B3EFF5, EC 1.17.7.4
  isopentenyl diphosphate + 2 oxidized [2Fe-2S]-[ferredoxin] + H2O = (2E)-4-hydroxy-3-methylbut-2-enyl diphosphate + 2 reduced [2Fe-2S]-[ferredoxin] + 2 H(+) [RHEA:24488]
  dimethylallyl diphosphate + 2 oxidized [2Fe-2S]-[ferredoxin] + H2O = (2E)-4-hydroxy-3-methylbut-2-enyl diphosphate + 2 reduced [2Fe-2S]-[ferredoxin] + 2 H(+) [RHEA:24825]
  Cofactors: [4Fe-4S] cluster
  Evidence for the pathway: by sequence model

Pathway: dimethylallyl diphosphate biosynthesis (isoprenoid biosynthesis) in Chlorobium limicola (strain DSM 245 / NBRC 103803 / 6330).
